iECD_1391: Lipopolysaccharide Biosynthesis / Recycling
Organism: Escherichia coli BL21(DE3)
56 reactions and 43 genes.

1. Core oligosaccharide lipid A transport via ABC system (periplasm) (COLIPAabcpp)
   ATP [cytosol] + Core oligosaccharide lipid A [cytosol] + H2O [cytosol] -> ADP [cytosol] + Core oligosaccharide lipid A [periplasm] + H+ [cytosol] + Phosphate [cytosol]
   Genes: msbA
   MetaNetX MNXR96844

2. Lipid A core kinase (periplasm) (COLIPAKpp)
   Core oligosaccharide lipid A + Undecaprenyl diphosphate -> Core oligosaccharide lipid A diphosphate + Undecaprenyl phosphate  (periplasm)
   Genes: yeiU
   MetaNetX MNXR96842

3. Core oligosaccharide lipid A diphosphate transport via ABC system (periplasm to extracellular) (COLIPAPabctex)
   ATP [cytosol] + Core oligosaccharide lipid A diphosphate [periplasm] + H2O [cytosol] -> ADP [cytosol] + Core oligosaccharide lipid A diphosphate [extracellular space] + H+ [cytosol] + Phosphate [cytosol]
   Genes: yhbN and yhbG and yrbK and yjgP and yjgQ
   MetaNetX MNXR96843

4. Undecaprenyl phosphate transport (cytoplasm to periplasm) (UDCPPtppi)
   Undecaprenyl phosphate [periplasm] -> Undecaprenyl phosphate [cytosol]
   MetaNetX MNXR105045

5. Undecaprenyl phosphate-L-Ara4FN transferase (UPLA4FNT)
   Undecaprenyl phosphate + Uridine 5''-diphospho-{beta}-4-deoxy-4-formamido-L-arabinose -> Undecaprenyl phosphate-4-amino-4-formyl-L-arabinose + UDP  (cytosol)
   Genes: yfbF
   MetaNetX MNXR105133

6. Undecaprenyl phosphate-L-Ara4FN formylase (UPLA4FNF)
   H2O + Undecaprenyl phosphate-4-amino-4-formyl-L-arabinose -> Formate + Undecaprenyl phosphate-4-amino-4-deoxy-L-arabinose  (cytosol)
   Genes: yfbH
   MetaNetX MNXR105132

7. Transport (cytoplasm to periplasm) (ULA4Ntppi)
   Undecaprenyl phosphate-4-amino-4-deoxy-L-arabinose [cytosol] -> Undecaprenyl phosphate-4-amino-4-deoxy-L-arabinose [periplasm]
   Genes: yfbW and yfbJ
   MetaNetX MNXR105114

8. 4-amino-4-deoxy-L-arabinotransferase (LPS lipid A modification, periplasmic face of membrane)) (LA4NTpp)
   Core oligosaccharide lipid A + Undecaprenyl phosphate-4-amino-4-deoxy-L-arabinose -> 4-Amino-4-deoxy-L-arabinose modified core oligosaccharide lipid A + Undecaprenyl phosphate  (periplasm)
   Genes: arnT
   MetaNetX MNXR100954

9. Arabinose modified core oligosaccharide lipid A transport via ABC system (periplasm to extracellular) (ACOLIPAabctex)
   4-Amino-4-deoxy-L-arabinose modified core oligosaccharide lipid A [periplasm] + ATP [cytosol] + H2O [cytosol] -> 4-Amino-4-deoxy-L-arabinose modified core oligosaccharide lipid A [extracellular space] + ADP [cytosol] + H+ [cytosol] + Phosphate [cytosol]
   Genes: yhbN and yhbG and yrbK and yjgP and yjgQ
   MetaNetX MNXR95378

10. Core oligosaccharide lipid A transport via ABC system (periplasm to extracellular) (COLIPAabctex)
   ATP [cytosol] + Core oligosaccharide lipid A [periplasm] + H2O [cytosol] -> ADP [cytosol] + Core oligosaccharide lipid A [extracellular space] + H+ [cytosol] + Phosphate [cytosol]
   Genes: yhbN and yhbG and yrbK and yjgP and yjgQ
   MetaNetX MNXR96845

11. Core oligosaccharide lipid A:hexadecanoate transferase (n-C16:0) (extracellular membrane) (LIPAHT2ex)
   Core oligosaccharide lipid A + H+ + Hexadecanoate (n-C16:0) -> H2O + Hepta-acylated core oligosaccharide lipid A (E. coli)  (extracellular space)
   Genes: crcA
   MetaNetX MNXR101078

12. Glucosyltransferase I (LPS core synthesis) (GLCTR1)
   Inner core oligosaccharide lipid A (E coli) + UDPglucose -> Glucosyl-inner core oligosaccharide lipid A + H+ + UDP  (cytosol)
   Genes: waaG
   MetaNetX MNXR143137

13. Enterobacterial common antigen (x4) core oligosaccharide lipid A transport via ABC system (periplasm to extracellular) (ECA4COLIPAabctex)
   ATP [cytosol] + (enterobacterial common antigen)x4 core oligosaccharide lipid A [periplasm] + H2O [cytosol] -> ADP [cytosol] + (enterobacterial common antigen)x4 core oligosaccharide lipid A [extracellular space] + H+ [cytosol] + Phosphate [cytosol]
   Genes: yhbN and yhbG and yrbK and yjgP and yjgQ
   MetaNetX MNXR97871

14. Enterobacterial common antigen transferase (flippase, cytoplasm to periplasm) (ECAtpp)
   Undecaprenyl-diphospho N-acetylglucosamine-N-acetylmannosaminuronate-N-acetamido-4,6-dideoxy-D-galactose [cytosol] -> Undecaprenyl-diphospho N-acetylglucosamine-N-acetylmannosaminuronate-N-acetamido-4,6-dideoxy-D-galactose [periplasm]
   Genes: wzxE
   MetaNetX MNXR97878

15. Enterobacterial common antigen polymerase (periplasm) (ECAP1pp)
   2 Undecaprenyl-diphospho N-acetylglucosamine-N-acetylmannosaminuronate-N-acetamido-4,6-dideoxy-D-galactose -> (enterobacterial common antigen)x2 undecaprenyl-diphosphate + H+ + Undecaprenyl diphosphate  (periplasm)
   Genes: wecF and wzzE
   MetaNetX MNXR97874

16. Enterobacterial common antigen polymerase (periplasm) (ECAP2pp)
   (enterobacterial common antigen)x2 undecaprenyl-diphosphate + Undecaprenyl-diphospho N-acetylglucosamine-N-acetylmannosaminuronate-N-acetamido-4,6-dideoxy-D-galactose -> (enterobacterial common antigen)x3 undecaprenyl-diphosphate + H+ + Undecaprenyl diphosphate  (periplasm)
   Genes: wecF and wzzE
   MetaNetX MNXR142826

17. Enterobacterial common antigen polymerase (periplasm) (ECAP3pp)
   (enterobacterial common antigen)x3 undecaprenyl-diphosphate + Undecaprenyl-diphospho N-acetylglucosamine-N-acetylmannosaminuronate-N-acetamido-4,6-dideoxy-D-galactose -> (enterobacterial common antigen)x4 undecaprenyl-diphosphate + H+ + Undecaprenyl diphosphate  (periplasm)
   Genes: wecF and wzzE
   MetaNetX MNXR142827

18. KDO(2)-lipid IV A transport via ABC system (periplasm to extracellular) (K2L4Aabctex)
   ATP [cytosol] + H2O [cytosol] + KDO(2)-lipid IV(A) [periplasm] -> ADP [cytosol] + H+ [cytosol] + KDO(2)-lipid IV(A) [extracellular space] + Phosphate [cytosol]
   Genes: yhbN and yhbG and yrbK and yjgP and yjgQ
   MetaNetX MNXR100900

19. 3-deoxy -D-manno-octulosonic -acid 8-phosphate synthase (KDOPS), EC 2.5.1.55
   D-Arabinose 5-phosphate + H2O + Phosphoenolpyruvate -> 3-Deoxy-D-manno-octulosonate 8-phosphate + Phosphate  (cytosol)
   Genes: kdsA
   Rhea 14054, 14053; KEGG R03254; MetaNetX MNXR141202

20. 3-deoxy-manno-octulosonate-8-phosphatase (KDOPP), EC 3.1.3.45
   H2O + 3-Deoxy-D-manno-octulosonate 8-phosphate -> 3-Deoxy-D-manno-2-octulosonate + Phosphate  (cytosol)
   Genes: yrbI
   Rhea 11501, 11503; MetaNetX MNXR141191

21. 3-deoxy-manno-octulosonate cytidylyltransferase (KDOCT2), EC 2.7.7.38
   CTP + 3-Deoxy-D-manno-2-octulosonate -> CMP-3-deoxy-D-manno-octulosonate + Diphosphate  (cytosol)
   Genes: kdsB
   Rhea 23449, 23448; MetaNetX MNXR100932

22. 3-deoxy-D-manno-octulosonic acid transferase (MOAT), EC 2.4.99.12
   CMP-3-deoxy-D-manno-octulosonate + 2,3,2'3'-Tetrakis(beta-hydroxymyristoyl)-D-glucosaminyl-1,6-beta-D-glucosamine 1,4'-bisphosphate -> CMP + H+ + KDO-lipid IV(A)  (cytosol)
   Genes: waaA
   Rhea 28067, 28068; KEGG R04658; MetaNetX MNXR101683

23. 3-deoxy-D-manno-octulosonic acid transferase (MOAT2), EC 2.4.99.13
   CMP-3-deoxy-D-manno-octulosonate + KDO-lipid IV(A) -> CMP + H+ + KDO(2)-lipid IV(A)  (cytosol)
   Genes: waaA
   Rhea 28063, 28062; KEGG R05074, R06285; MetaNetX MNXR101684

24. Endotoxin Synthesis (lauroyl transferase) (EDTXS1), EC 2.3.1.241
   Dodecanoyl-ACP (n-C12:0ACP) + KDO(2)-lipid IV(A) -> Acyl carrier protein + KDO(2)-lipid IV(A) with laurate  (cytosol)
   Genes: htrB
   MetaNetX MNXR97899

25. UDP-N-acetylglucosamine acyltransferase (UAGAAT), EC 2.3.1.129
   (R)-3-Hydroxytetradecanoyl-[acyl-carrier protein] + UDP-N-acetyl-D-glucosamine <-> Acyl carrier protein + UDP-3-O-(3-hydroxytetradecanoyl)-N-acetylglucosamine  (cytosol)
   Genes: acpP and lpxA
   KEGG R04567; MetaNetX MNXR105028

26. UDP-3-O-acetylglucosamine deacetylase (UHGADA), EC 3.5.1.108
   H2O + UDP-3-O-(3-hydroxytetradecanoyl)-N-acetylglucosamine -> Acetate + UDP-3-O-(3-hydroxytetradecanoyl)-D-glucosamine  (cytosol)
   Genes: lpxC
   Rhea 25212, 25209; KEGG R04587; MetaNetX MNXR105110

27. UDP-3-O-(3-hydroxymyristoyl)glucosamine acyltransferase (U23GAAT), EC 2.3.1.191
   (R)-3-Hydroxytetradecanoyl-[acyl-carrier protein] + UDP-3-O-(3-hydroxytetradecanoyl)-D-glucosamine -> Acyl carrier protein + H+ + UDP-2,3-bis(3-hydroxytetradecanoyl)glucosamine  (cytosol)
   Genes: lpxD
   KEGG R04550; MetaNetX MNXR105007

28. Lipid A disaccaride synthase (LPADSS), EC 2.4.1.182
   2,3-Bis(3-hydroxytetradecanoyl)-beta-D-glucosaminyl 1-phosphate + UDP-2,3-bis(3-hydroxytetradecanoyl)glucosamine -> H+ + Lipid A Disaccharide + UDP  (cytosol)
   Genes: lpxB
   Rhea 22668, 22669; KEGG R04606; MetaNetX MNXR101119

29. Tetraacyldisaccharide 4'kinase (TDSK), EC 2.7.1.130
   ATP + Lipid A Disaccharide -> ADP + H+ + 2,3,2'3'-Tetrakis(beta-hydroxymyristoyl)-D-glucosaminyl-1,6-beta-D-glucosamine 1,4'-bisphosphate  (cytosol)
   Genes: lpxK
   Rhea 20702, 20701; KEGG R04657; MetaNetX MNXR104762

30. UDP-sugar hydrolase (USHD), EC 3.6.1.54
   H2O + UDP-2,3-bis(3-hydroxytetradecanoyl)glucosamine -> 2 H+ + 2,3-Bis(3-hydroxytetradecanoyl)-beta-D-glucosaminyl 1-phosphate + UMP  (cytosol)
   Genes: ybbF
   Rhea 25216, 25215; KEGG R04549; MetaNetX MNXR105170

31. Endotoxin Synthesis (myristoyl transferase) (EDTXS2), EC 2.3.1.243
   KDO(2)-lipid IV(A) with laurate + Myristoyl-ACP (n-C14:0ACP) -> Acyl carrier protein + KDO(2)-lipid (A)  (cytosol)
   Genes: msbB
   MetaNetX MNXR97901

32. Heptosyltransferase I (LPS core synthesis) (HEPT1), EC 2.4
   ADP-L-glycero-D-manno-heptose + KDO(2)-lipid (A) -> ADP + H+ + Heptosyl-kdo2-lipidA  (cytosol)
   Genes: waaC
   Rhea 28404, 28405; MetaNetX MNXR100602

33. Heptosyltransferase II (LPS core synthesis) (HEPT2), EC 2
   ADP-L-glycero-D-manno-heptose + Heptosyl-kdo2-lipidA -> ADP + H+ + Heptosyl-heptosyl-kdo2-lipidA  (cytosol)
   Genes: waaF
   Rhea 28539, 28540; MetaNetX MNXR100604

34. LPS heptose kinase I (LPS core synthesis) (HEPK1)
   ATP + Heptosyl-heptosyl-kdo2-lipidA -> ADP + H+ + Phospho-heptosyl-heptosyl-kdo2-lipidA  (cytosol)
   Genes: waaP
   MetaNetX MNXR138511

35. Heptosyltransferase III (LPS core synthesis) (HEPT3)
   ADP-L-glycero-D-manno-heptose + Phospho-heptosyl-heptosyl-kdo2-lipidA -> ADP + H+ + Heptosyl-phospho-heptosyl-heptosyl-kdo2-lipidA  (cytosol)
   Genes: waaQ
   MetaNetX MNXR100606

36. Lipid A transport via ABC system (periplasm) (LIPAabcpp)
   ATP [cytosol] + H2O [cytosol] + KDO(2)-lipid (A) [cytosol] -> ADP [cytosol] + H+ [cytosol] + KDO(2)-lipid (A) [periplasm] + Phosphate [cytosol]
   Genes: msbA
   Rhea 35251, 35254; MetaNetX MNXR101082

37. Lipid A transport via ABC system (periplasm to extracellular) (LIPAabctex)
   ATP [cytosol] + H2O [cytosol] + KDO(2)-lipid (A) [periplasm] -> ADP [cytosol] + H+ [cytosol] + KDO(2)-lipid (A) [extracellular space] + Phosphate [cytosol]
   Genes: yhbN and yhbG and yrbK and yjgP and yjgQ
   MetaNetX MNXR101083

38. Lipid A:hexadecanoate transferase (n-C16:0) (extracellular membrane) (LIPAHTex)
   H+ + Hexadecanoate (n-C16:0) + KDO(2)-lipid (A) -> H2O + Hepta-acylated KDO(2)-lipid (A)  (extracellular space)
   Genes: crcA
   MetaNetX MNXR101079

39. Phosphoethanolamine transferase (c-C16:1) (PETNT161pp)
   KDO(2)-lipid (A) + Phosphatidylethanolamine (dihexadec-9enoyl, n-C16:1) -> 1,2-Diacyl-sn-glycerol (dihexadec-9-enoyl, n-C16:1) + Phosphoethanolamine KDO(2)-lipid (A)  (periplasm)
   Genes: yhjW
   MetaNetX MNXR102499

40. Phosphoethanolamine lipid A transport via ABC system (periplasm to extracellular) (ENLIPAabctex)
   ATP [cytosol] + Phosphoethanolamine KDO(2)-lipid (A) [periplasm] + H2O [cytosol] -> ADP [cytosol] + Phosphoethanolamine KDO(2)-lipid (A) [extracellular space] + H+ [cytosol] + Phosphate [cytosol]
   Genes: yhbN and yhbG and yrbK and yjgP and yjgQ
   MetaNetX MNXR97922

41. Phosphoethanolamine transferase (c-C16:1) (PETNT181pp)
   KDO(2)-lipid (A) + Phosphatidylethanolamine (dioctadec-11-enoyl, n-C18:1) -> 1,2-Diacyl-sn-glycerol (dioctadec-11-enoyl, n-C18:1) + Phosphoethanolamine KDO(2)-lipid (A)  (periplasm)
   Genes: yhjW
   MetaNetX MNXR102500

42. Endotoxin Synthesis (palmitoleoyl ACP) (EDTXS3)
   Cis-hexadec-9-enoyl-[acyl-carrier protein] (n-C16:1) + KDO(2)-lipid IV(A) -> Acyl carrier protein + KDO(2)-lipid IV(A) with palmitoleoyl  (cytosol)
   Genes: ddg
   MetaNetX MNXR97903

43. Endotoxin Synthesis (myristoyl transferase) (EDTXS4)
   KDO(2)-lipid IV(A) with palmitoleoyl + Myristoyl-ACP (n-C14:0ACP) -> Acyl carrier protein + Cold adapted KDO(2)-lipid (A)  (cytosol)
   Genes: msbB
   MetaNetX MNXR97904

44. Lipid (cold) A transport via ABC system (periplasm) (LIPACabcpp)
   ATP [cytosol] + H2O [cytosol] + Cold adapted KDO(2)-lipid (A) [cytosol] -> ADP [cytosol] + H+ [cytosol] + Cold adapted KDO(2)-lipid (A) [periplasm] + Phosphate [cytosol]
   Genes: msbA
   MetaNetX MNXR101077

45. Cold lipid A transport via ABC system (periplasm to extracellular) (CLIPAabctex)
   ATP [cytosol] + H2O [cytosol] + Cold adapted KDO(2)-lipid (A) [periplasm] -> ADP [cytosol] + H+ [cytosol] + Cold adapted KDO(2)-lipid (A) [extracellular space] + Phosphate [cytosol]
   Genes: yhbN and yhbG and yrbK and yjgP and yjgQ
   MetaNetX MNXR96766

46. O16 antigen (x4) core oligosaccharide lipid A transport via ABC system (periplasm to extracellular) (O16A4COLIPAabctex)
   ATP [cytosol] + H2O [cytosol] + (O16 antigen)x4 core oligosaccharide lipid A [periplasm] -> ADP [cytosol] + H+ [cytosol] + (O16 antigen)x4 core oligosaccharide lipid A [extracellular space] + Phosphate [cytosol]
   Genes: yhbN and yhbG and yrbK and yjgP and yjgQ
   MetaNetX MNXR102075

47. Rhamanosyl-N-acetylglucosamyl-undecaprenyl diphosphate O-acetyltransferase (LPS O16 antigen biosynthesis) (O16AT)
   Acetyl-CoA + Rhamanosyl-N-acetylglucosamyl-undecaprenyl diphosphate -> O-acetyl-rhamanosyl-N-acetylglucosamyl-undecaprenyl diphosphate + CoA  (cytosol)
   Genes: wbbJ
   MetaNetX MNXR102081

48. Glucosyltransferase II (LPS O16 antigen biosynthesis) (O16GLCT2)
   Galactofuranosyl-glucosyl-O-acetyl-rhamanosyl-N-acetylglucosamyl-undecaprenyl diphosphate + UDPglucose -> H+ + O16 antigen undecaprenyl diphosphate + UDP  (cytosol)
   MetaNetX MNXR143259

49. Sedoheptulose 7-phosphate isomerase (S7PI), EC 5.3.1.28
   Sedoheptulose 7-phosphate -> D-Glycero-D-manno-heptose 7-phosphate  (cytosol)
   Genes: lpcA
   KEGG R05645, R09768; MetaNetX MNXR139387

50. D-glycero-D-manno-heptose 7-phosphate kinase (GMHEPK)
   ATP + D-Glycero-D-manno-heptose 7-phosphate -> ADP + D-Glycero-D-manno-heptose 1,7-bisphosphate + H+  (cytosol)
   Genes: rfaE
   MetaNetX MNXR143147

51. D-glycero-D-manno-heptose 1,7-bisphosphate phosphatase (GMHEPPA)
   D-Glycero-D-manno-heptose 1,7-bisphosphate + H2O -> D-Glycero-D-manno-heptose 1-phosphate + Phosphate  (cytosol)
   Genes: gmhB
   MetaNetX MNXR100380

52. D-glycero-D-manno-hepose 1-phosphate adenyltransferase (GMHEPAT), EC 2.7.7.70
   ATP + D-Glycero-D-manno-heptose 1-phosphate + H+ -> ADP-D-glycero-D-manno-heptose + Diphosphate  (cytosol)
   Genes: rfaE
   Rhea 27468, 27466; KEGG R05644; MetaNetX MNXR100378

53. ADP-D-glycero-D-manno-heptose epimerase (AGMHE), EC 5.1.3.20
   ADP-D-glycero-D-manno-heptose -> ADP-L-glycero-D-manno-heptose  (cytosol)
   Genes: gumD
   Rhea 17579, 17578; KEGG R05176; MetaNetX MNXR95551

54. UDP-glucuronate C-4'' decarboxylase (UDPGDC), EC 1.1.1.305
   NAD+ + UDP-D-glucuronate -> CO2 + NADH + UDP-4-keto-pyranose  (cytosol)
   Genes: yfbG
   Rhea 24703, 24705; KEGG R07658; MetaNetX MNXR105064

55. UDP-4''-ketopentose:UDP-4-amino-4-deoxy-L-arabinose aminotransferase (UDPKAAT), EC 2.6.1.87
   L-Glutamate + UDP-4-keto-pyranose <-> 2-Oxoglutarate + Uridine 5''-diphospho-{beta}-4-deoxy-4-amino-L-arabinose  (cytosol)
   Genes: yfbE
   Rhea 24712, 24710; KEGG R07659; MetaNetX MNXR105074

56. UDP-L-Ara4N formyltransferase (ULA4NFT), EC 2.1.2.13
   10-Formyltetrahydrofolate + Uridine 5''-diphospho-{beta}-4-deoxy-4-amino-L-arabinose -> H+ + 5,6,7,8-Tetrahydrofolate + Uridine 5''-diphospho-{beta}-4-deoxy-4-formamido-L-arabinose  (cytosol)
   Genes: yfbG
   Rhea 24708, 24706; KEGG R07660; MetaNetX MNXR105113

Genes: yhbN, yhbG, yrbK, yjgP, yjgQ, gumD, yeiU, msbA, msbB, waaG, rfaE, gmhB, wecF, wzzE, waaP, waaC, waaF, waaQ, wzxE, kdsB, arnT, yrbI, kdsA, crcA, htrB, lpxB, ddg, wbbJ, yhjW, lpcA, lpxK, acpP, lpxA, yfbG, waaA, yfbE, lpxC, yfbW, yfbJ, yfbH, yfbF, lpxD, ybbF